e2f7 (ZFIN:ZDB-GENE-030131-3527)
GO-CAM causal activity model. Organism: Danio rerio.

Annotated activities:
- e2f7 has DNA binding [direct assay: PMID 22903062]
- e2f7 acts causally upstream of or within sprouting angiogenesis [genetic interaction: PMID 24069224]
- e2f7 acts causally upstream of or within negative regulation of DNA-templated transcription [genetic interaction: PMID 26681691]
- e2f7 acts causally upstream of or within motor neuron axon guidance [genetic interaction: PMID 26681691]
- e2f7 acts causally upstream of or within lymphangiogenesis [genetic interaction: PMID 24069224]